Type: protein
Organism: Homo sapiens

Targets:
1. [this protein] up-regulates ECM_disassembly (phenotype) (indirect). PMID 17318226
2. [this protein] down-regulates ECM (stimulus) (indirect). PMID 17318226

Regulator: MMP16
Identifier: P51512
Protein name: Matrix metalloproteinase-16